Pathway figure: Signaling network of genes that are strongly upregulated following MARV challenge of NHPs
Paper: Transcriptional Profiling of the Immune Response to Marburg Virus Infection. John H. Connor, et al. J Virol. 2015 Oct 1;89(19):9865-9874. PMC4577901, F3
Candidate Homo sapiens genes, from OCR of the figure and alias matching: CEBPB, IRF3, FOS, JUN, PTPRD, FOXL2, CREB1, CXCL2, SAA1, NFKBIZ

Caption: Signaling network of genes that are strongly upregulated following MARV challenge of NHPs. By using Ingenuity Pathway Analysis (IPA) to map the genes which were found to be strongly upregulated following MARV challenge, 34 gene products (nodes with official gene symbols) were found to be directly or indirectly connected according to Ingenuity's database of published interactions. Edges without arrows indicate a direct interaction between two gene products, e.g., a protein-protein interaction. Edges with arrows represent a regulation of transcription, directed from the gene regulator to a regulated gene. Loops indicate self-regulation.
